USP17L10 (Homo sapiens): relations recorded in Comparative Toxicogenomics Database

USP17L10 is affected by 2-palmitoylglycerol [PMID 37199045]; methylisothiazolinone [PMID 31629900].